Regulon: UctR regulon
Organism: Thermotoga maritima MSB8
Source: RegPrecise 3
Regulator type: Transcription factor
Regulation mode: repressor
Size: 5 genes in 1 operons
Method: comparative genomics reconstruction; positions are relative to the first gene's start codon
Biological process: Sugar utilization
Regulator family: RpiR
Regulator locus tag: TM0326
Regulog: UctR - Thermotogales

Regulated operons:
Operon uctP-uctQ-TM0325-uctR-TM0327
  Site: GAAAAAAATATTTTTAAC at -34 (score 6.5)
  uctP (TM0322): Unknown carbohydrate transporter from TRAP family, substrate-binding component UctP
  uctQ (TM0324): Unknown carbohydrate transporter from TRAP family, large transmembrane component UctQ
  TM0325: Predicted sugar dehydrogenase TM0325
  uctR (TM0326): Unknown carbohydrate utilization transcriptional regulator UctR, RpiR
  TM0327: phosphoglycerate dehydrogenase TM0327, putative
